Equation: D-galactaro-1,4-lactone = 5-dehydro-4-deoxy-D-glucarate + H(+)
Left side:
- D-galactaro-1,4-lactone [D-galactaro-1,4-lactone(1−)]: CHEBI:85317; formula C6H7O7, charge -1; SMILES O=C([O-])[C@@H](O)[C@@H]1OC(=O)[C@H](O)[C@H]1O
Right side:
- 5-dehydro-4-deoxy-D-glucarate [5-dehydro-4-deoxy-D-glucarate(2−)]: CHEBI:42819; formula C6H6O7, charge -2; SMILES O=C([O-])C(=O)C[C@H](O)[C@@H](O)C(=O)[O-]
- H(+) [hydron]: CHEBI:15378; formula H, charge 1; SMILES [H+]
Reaction SMILES (left to right): [H][C@@]1([C@H](O)C(=O)[O-])OC(=O)[C@H](O)[C@H]1O>>O=C([O-])C(=O)C[C@H](O)[C@@H](O)C(=O)[O-].[H+]
Status: approved, chemically balanced.

Enzymes curated in Swiss-Prot (1 proteins, 1 organisms):
- Agrobacterium fabrum (strain C58 / ATCC 33970) (Agrobacterium tumefaciens (strain C58)): gci (A9CEQ8; experimental; PMID:22493433, PMID:24450804)

Literature: PMID:24450804, PMID:26750482, PMID:22493433

Enzyme classification: EC 5.5.1.27, D-galactarolactone cycloisomerase
Cross-references: MetaCyc RXN-15902; KEGG R10847
Rhea entry RHEA:45600.
